Pathway figure: Betaine and choline status modify the effect of folic acid and creatine supplementation on arsenic methylation in a randomized controlled trial of Bangladeshi adults
Paper: Betaine and choline status modify the effect of folic acid and creatine supplementation on arsenic methylation in a randomized controlled trial of Bangladeshi adults. Anne K. Bozack, et al. Eur J Nutr. ;60(4):1921-1934. PMC7947037, F2
Text mining of the figure suggests these Homo sapiens genes: GAA, GAMT, PEMT, PC, GNMT, BHMT, MTR, HLA-DRB1, SLC19A1, MTHFR

Caption: (a) One-carbon metabolism. Folic acid (FA) is reduced to dihydrofolate and tetrahydrofolate (THF) by dihydrofolate reductase. 5,10-methylene-THF is formed by serine hydroxymethyl-transferase through the transfer of one-carbon units from serine to THF, which is for thymidylate synthesis or reduced to 5-methyl-THF. Folate obtained through the diet can enter one-carbon metabolism as 5-methyl-THF. A one-carbon unit is transferred from 5-methyl-THF to homocysteine by methionine synthase using vitamin B12 as a cofactor to form methionine and THF. Homocysteine can also be remethylated in the liver by betaine homocysteine methyltransferase using betaine as the methyl donor. Methionine is activated to from S-adenosylmethionine (SAM) by methionine adenosyltransferase enzymes. SAM serves as the methyl donor for numerous reactions including arsenic methylation and biosynthesis of creatine, generating the methylated products and S-adenosylhomocysteine (SAH). SAH, which serves as a product inhibitor for most methyltransferase enzymes, hydrolyzed to homocysteine, and can either be remethylated to methionine or be directed towards the transsulfuration pathway. Adapted with permission from []. (b) Major consumers of SAM. An estimated 50% of SAM is consumed by the final step of endogenous creatine synthesis by GAMT, and 40% of SAM is consumed by phosphatidylcholine biosynthesis. (c) Creatine metabolism and the methionine cycle. In the kidney, arginine:glycine amidinotransferase (AGAT) produces guanidinoacetate (GAA). Dietary and/or supplemental creatine reduces GAA biosynthesis through the pretranslational inhibition of AGAT. GAA is released from the kidney and taken up by the liver where it is methylated using the methyl donor SAM to form creatine and SAH. SAH is hydrolyzed to homocysteine. 5-mTHF can regulate SAM and SAH levels through potent inhibition of GNMT. Creatine is transported to tissues and phosphorylated to phosphocreatine. Creatine and phosphocreatine are converted to creatinine and excreted in urine.
